# The 4 TMS DUF307/YccF (DUF307) Family (TC 9.B.55)

Transporter Classification Database family. Class 9: Incompletely Characterized Transport Systems; subclass 9.B: Putative transport proteins. 5 transport systems.

9.B.55.1.1  The small 4 TMS protein, YccF of 148 aas and 4 putative TMSs.
Example: YccF of E. coli
Protein: yccF (P0AB12) - Inner membrane protein YccF - Escherichia coli (strain K12) - 3 TMS - Cell inner membrane / Multi-pass membrane protein

9.B.55.1.2  Uncharacterized DUF307 homologue of 131 aas and 4 TMS in a tandem 2 TMS repeated arrangement. Homologous to a 2 TMS N-terminal sequence in the CaCA family protein with TC# 2.A.19.7.1 & 2.
Example: UP of Mycobacterium phlei (Mycobacterium smegmatis)
Protein: I0RHY9 - Uncharacterized protein - Mycobacterium phlei RIVM601174 - 3 TMS

9.B.55.1.3  Uncharacterized protein of 193 aas and 4 TMSs.
Example: UP of Chlorella variabilis (Green alga)
Protein: CHLNCDRAFT_141748 (E1ZTI3) - Putative uncharacterized protein - Chlorella variabilis (Green alga) - 3 TMS

9.B.55.2.1  Uncharacterized protein of 145 aas with two adjacent 2 TMS DUF307 domains.
Example: UP of Perkinsus marinus
Protein: Pmar_PMAR015061 (C5M0W8) - Putative uncharacterized protein - Perkinsus marinus (strain ATCC 50983 / TXsc) - 2 TMS

9.B.55.2.2  Uncharacterized protein of 313 aas with a C-terminal DUF375 domain of 4 putative TMSs, and a hydrophilic N-terminal domain with a long QPAG rich region of unknown function.
Example: UP of Trichoplax adhaerens (Trichoplax reptans)
Protein: TRIADDRAFT_60970 (B3S9N4) - Putative uncharacterized protein - Trichoplax adhaerens - 2 TMS